Myo1b: innate immunity interactions
Curated in InnateDB. Organism: Mus musculus.

- Eed interacts with Myo1b (physical association). coimmunoprecipitation, stem cell, embryo, PMID 24457600; affinity chromatography technology, PMID 24457600